Reaction: N(1)-(3-aminopropyl)agmatine [side 1] + H(+) [side 1] + ADP [side 1] + phosphate [side 1] = N(1)-(3-aminopropyl)agmatine [side 2] + ATP [side 1] + H2O [side 1]
Mass and charge balanced. Transport between compartments.
Compounds:
- N(1)-(3-aminopropyl)agmatine (MNXM12321; chebi:64335), C8H24N5, charge 3, SMILES NC(=[NH2+])NCCCC[NH2+]CCC[NH3+]
- H(+) (MNXM1; mnx:PROTON), H, charge 1, SMILES [H+]
- ADP (MNXM40333; chebi:456216), C10H12N5O10P2, charge -3, SMILES NC1=NC=NC2=C1N=CN2[C@@H]1O[C@H](COP(=O)([O-])OP(=O)([O-])[O-])[C@@H](O)[C@H]1O
- phosphate (MNXM9; chebi:43474), HO4P, charge -2, SMILES [H]OP(=O)([O-])[O-]
- ATP (MNXM3; chebi:30616), C10H12N5O13P3, charge -4, SMILES NC1=NC=NC2=C1N=CN2[C@@H]1O[C@H](COP(=O)([O-])OP(=O)([O-])OP(=O)([O-])[O-])[C@@H](O)[C@H]1O
- H2O (WATER; mnx:WATER), H2O, charge 0, SMILES [H]O[H]

The same reaction in each source database:
- ModelSEED: H2O [inside] + ATP [inside] + N1-aminopropylagmatine [outside] = ADP [inside] + Phosphate [inside] + H+ [inside] + N1-aminopropylagmatine [inside]

Names: ATP phosphohydrolase (polyamine-importing); 3.6.3.31-RXN.ce.metaexp.CPD-13489_CPD-13489; polyamine-transporting ATPase
EC numbers: 3.6.3.31 (Transferred entry: 7.6.2.11)
Source identifiers: ModelSEED rxn18667
MetaNetX MNXR174976
